EC 2.4.1.260: dolichyl-P-Man:Man7GlcNAc2-PP-dolichol alpha-1,6-mannosyltransferase

Other names: dolichyl-P-Man:Man7GlcNAc2-PP-dolichyl alpha6-mannosyltransferase; Dol-P-Man:Man7GlcNAc2-PP-Dol alpha-1,6-mannosyltransferase
Class: Transferases (EC 2.-.-.-) > Glycosyltransferases (EC 2.4.-.-) > Hexosyltransferases (EC 2.4.1.-)
Reaction catalysed:
- an alpha-D-Man-(1->2)-alpha-D-Man-(1->2)-alpha-D-Man-(1->3)-[alpha-D-Man-(1->2)-alpha-D-Man-(1->3)-alpha-D-Man-(1->6)]-beta-D-Man-(1->4)-beta-D-GlcNAc-(1->4)-alpha-D-GlcNAc-diphospho-di-trans,poly-cis-dolichol + a di-trans,poly-cis-dolichyl beta-D-mannosyl phosphate = an alpha-D-Man-(1->2)-alpha-D-Man-(1->2)-alpha-D-Man-(1->3)-[alpha-D-Man-(1->2)-alpha-D-Man-(1->3)-[alpha-D-Man-(1->6)]-alpha-D-Man-(1->6)]-beta-D-Man-(1->4)-beta-D-GlcNAc-(1->4)-alpha-D-GlcNAc-diphospho-di-trans,poly-cis-dolichol + a di-trans,poly-cis-dolichyl phosphate + H(+)
Rhea reactions: an alpha-D-Man-(1->2)-alpha-D-Man-(1->2)-alpha-D-Man-(1->3)-[alpha-D-Man-(1->2)-alpha-D-Man-(1->3)-alpha-D-Man-(1->6)]-beta-D-Man-(1->4)-beta-D-GlcNAc-(1->4)-alpha-D-GlcNAc-diphospho-di-trans,poly-cis-dolichol + a di-trans,poly-cis-dolichyl beta-D-mannosyl phosphate = an alpha-D-Man-(1->2)-alpha-D-Man-(1->2)-alpha-D-Man-(1->3)-[alpha-D-Man-(1->2)-alpha-D-Man-(1->3)-[alpha-D-Man-(1->6)]-alpha-D-Man-(1->6)]-beta-D-Man-(1->4)-beta-D-GlcNAc-(1->4)-alpha-D-GlcNAc-diphospho-di-trans,poly-cis-dolichol + a di-trans,poly-cis-dolichyl phosphate + H(+) (RHEA:29535)
Comments:
- The formation of N-glycosidic linkages of glycoproteins involves the ordered assembly of the common Glc3Man9GlcNAc2 core-oligosaccharide on the lipid carrier dolichyl diphosphate.
- Early mannosylation steps occur on the cytoplasmic side of the endoplasmic reticulum with GDP-Man as donor, the final reactions from Man5GlcNAc2-PP-dolichol to Man9Glc-NAc2-PP-dolichol on the lumenal side use dolichyl beta-D-mannosyl phosphate.
- Formerly EC 2.4.1.130.
Pathways recorded on its proteins:
- Protein modification; protein glycosylation (7)

Swiss-Prot proteins (7 in 7 organisms):
- Arabidopsis thaliana (Mouse-ear cress): ALG12 (A8MR93)
- Caenorhabditis elegans: algn-12 (Q23361)
- Drosophila melanogaster (Fruit fly): Alg12 (Q9VH78)
- Homo sapiens (Human): ALG12 (Q9BV10)
- Mus musculus (Mouse): Alg12 (Q8VDB2)
- Saccharomyces cerevisiae (strain ATCC 204508 / S288c) (Baker's yeast): ALG12 (P53730)
- Schizosaccharomyces pombe (strain 972 / ATCC 24843) (Fission yeast): alg12 (Q9USD4)
